EC 3.2.1.24: alpha-mannosidase (BRENDA) (part 7 of 7)
Reaction: 2-O-alpha-D-mannopyranosyl-D-mannopyranose + H2O = 2 alpha-D-mannopyranose

Protein in Phlebotomus papatasi: desert and oasis flies studied, male and female, Neot Hakikar (oasis), Jordan Valley spring (wet), Kfar Adumim starved (arid), Jordan Valley autumn (arid) [Jacobson 2007]
Substrates and products in Phlebotomus papatasi: 4-nitrophenyl-alpha-D-mannopyranoside + H2O -> 4-nitrophenol + alpha-D-mannopyranose (activity measured in whole fly homogenates, substrate concentration of 60 mM in citrate buffer, female oasis flies have 90% less alpha-mannosidase than females from the arid desert, flies of arid regions tend to produce more alpha-mannosidase activity than those originating in sugar-rich environments) [Jacobson 2007]
Inhibitors (-) in Phlebotomus papatasi: mannose (relative inhibition of 67.8%, potent inhibitor, three concentrations of 10, 50, and 100 mM tested) [Jacobson 2007]
Specific activity in Phlebotomus papatasi: assay described, enzyme activity measured in homogenates of 10 to 15 male and female flies before and after sucrose meals, monitoring by spectroscopy, values of relative activity shown, enzyme activity of female colonies of the Jordan Valley autumn (arid) differs significantly from those of colonies of Neot Hakikar (oasis) and Kfar Adumim starved (arid) [Jacobson 2007]
Source tissue in Phlebotomus papatasi: whole body (whole fly homogenates) [Jacobson 2007]
pH optimum in Phlebotomus papatasi: 5.7 (assay at, pH-optimum estimated for) [Jacobson 2007]
Application in Phlebotomus papatasi: analysis (comparison of glycolytic and chitinolytic enzyme activities between desert and oasis flies of Phlebotomus papatasi to evaluate potential differences in susceptibility to infection with Leishmania major) [Jacobson 2007]
Names used in Phlebotomus papatasi: alpha-mannosidase [Jacobson 2007]

Protein in Bos taurus: MAN2B1 (Q29451) [Heikinheimo 2003]; studied in [Faid 2006]
Natural substrates and products in Bos taurus: the enzyme is involved in ordered degradation of glycoproteins, inborn enzyme-deficiency results in lysosomal storage disorder alpha-mannosidosis [Faid 2006]
Substrates and products in Bos taurus: broad substrate specific exoglycosidase [Faid 2006]
Localisation in Bos taurus: lysosome [Heikinheimo 2003, Faid 2006]
Post-translational modification in Bos taurus: glycoprotein (the enzyme contains 8 N-glycosylation sites, e.g. at residues 133, 367, 497, 692, 766, and 930, site-specific glycosylation analysis, high mannose and complex type N-glycans, overview, the N497 glycosylation is very important for maintenance of lysosomal stability of the enzyme) [Faid 2006]
Crystal structure in Bos taurus: crystal structure at 2.7 A resolution [Heikinheimo 2003]

Protein in Drosophila sp. (in: flies): studied in [van den Elsen 2001]
Natural substrates and products in Drosophila sp. (in: flies): key enzyme in N-glycan processing [van den Elsen 2001]
Inhibitors (-) in Drosophila sp. (in: flies): deoxymannojirimycin [van den Elsen 2001]
Crystal structure in Drosophila sp. (in: flies): vapor diffusion and micro-batch crystallization techniques, crystal structure in absence and presence of the anti-cancer agent swainsonine and the inhibitor deoxymannojirimycin [van den Elsen 2001]
Application in Drosophila sp. (in: flies): medicine (the key enzyme in N-glycan processing is a target in the development of anticanver therapies) [van den Elsen 2001]
Names used in Drosophila sp. (in: flies): Golgi alpha-mannosidase II [van den Elsen 2001]

Protein in Anas sp.: Pekin-type drake [Dzugan 2009]
Source tissue in Anas sp.: epididymis (highest specific activities of both alpha-and beta-mannosidases) [Dzugan 2009]; enzymic activities decrease significantly during the postbreeding resting season compared to the breeding season [Dzugan 2009]; seminal plasma [Dzugan 2009]; spermatozoon [Dzugan 2009]

Protein in Rattus norvegicus: studied in [Miyake 2009]
Inhibitors (-) in Rattus norvegicus: 1-deoxymannojirimycin (pretreatment with 100 mM inhibitor 1-deoxymannojirimycin in PC-12 cells significantly attenuates the cytotoxicity by endoplasmic reticulum stressors tunicamycin, thapsigargin, and amyloid bbeta1-42, and reduces caspase-3 activation by tunicamycin and thapsigarin) [Miyake 2009]
Source tissue in Rattus norvegicus: PC-12 cell [Miyake 2009]
Application in Rattus norvegicus: medicine (inhibition of N-glycan processing in the endoplasmic reticulum attenuates endoplasmic reticulum stress-induced cell death by increasing high-mannose type oligosaccharides that reduce protein aggregation, such as amyloidogenesis) [Miyake 2009]

Protein in Pyricularia oryzae Guy11: studied in [Zhou 2009]
Substrates and products in Pyricularia oryzae Guy11: alpha-D-Manp-(1-2)-D-Manp + H2O -> D-mannose + ? [Zhou 2009]; the enzyme does not hydrolyze alpha-D-Manp-(1-3)-D-Manp and alpha-D-Manp-(1-6)-D-Manp [Zhou 2009]

Variants in unnamed organism: L518P (missense mutantion c.1553 THomo sapiens) [Pittis 2007]

Protein in Mycobacterium tuberculosis H37Rv: studied in [Kashyap 2014]

References:
[van den Elsen 2001] van den Elsen, J.M.; Kuntz, D.A.; Rose, D.R. Structure of Golgi alpha-mannosidase II: a target for inhibition of growth and metastasis of cancer cells (2001), EMBO J., 20, 3008-3017.
[Heikinheimo 2003] Heikinheimo, P.; Helland, R.; Leiros, H.K.; Leiros, I.; Karlsen, S.; Evjen, G.; Ravelli, R.; Schoehn, G.; Ruigrok, R.; Tollersrud, O.K.; McSweeney, S.; Hough, E. The structure of bovine lysosomal alpha-mannosidase suggests a novel mechanism for low-pH activation (2003), J. Mol. Biol., 327, 631-644.
[Faid 2006] Faid, V.; Evjen, G.; Tollersrud, O.K.; Michalski, J.C.; Morelle, W. Site-specific glycosylation analysis of the bovine lysosomal alpha-mannosidase (2006), Glycobiology, 16, 440-461.
[Pittis 2007] Pittis, M.G.; Montalvo, A.L.; Heikinheimo, P.; Sbaragli, M.; Balducci, C.; Persichetti, E.; Van Maldergem, L.; Filocamo, M.; Bembi, B.; Beccari, T. Funtional characterization of four novel MAN2B1 mutations causing juvenile onset alpha-mannosidosis (2007), Clin. Chim. Acta, 375, 136-139.
[Jacobson 2007] Jacobson, R.L.; Studentsky, L.; Schlein, Y. Glycolytic and chitinolytic activities of Phlebotomus papatasi (Diptera: Psychodidae) from diverse ecological habitats (2007), Folia Parasitol., 54, 301-309.
[Miyake 2009] Miyake, K.; Nagai, K. Inhibition of alpha-mannosidase attenuates endoplasmic reticulum stress-induced neuronal cell death (2009), Neurotoxicology, 30, 144-150.
[Dzugan 2009] Dzugan, M.; Ksiazkiewicz, J. Activity of alpha- and beta-mannosidases in semen and reproductive organs of the drake (2009), Reprod. Biol., 9, 25-37.
[Zhou 2009] Zhou, J.; Lin, C.Z.; Zheng, X.Z.; Lin, X.J.; Sang, W.J.; Wang, S.H.; Wang, Z.H.; Ebbole, D.; Lu, G.D. Functional analysis of an alpha-1,2-mannosidase from Magnaporthe oryzae (2009), Curr. Genet., 55, 485-496.
[Kashyap 2014] Kashyap, V.; Sharma, S.; Singh, V.; Sharma, S.K.; Saquib, M.; Srivastava, R.; Shaw, A.K. Deoxysugars as antituberculars and alpha-mannosidase inhibitors (2014), Antimicrob. Agents Chemother., 58, 3530-3532.